# CTCF
Type: protein
Organism: Homo sapiens
Identifier: P49711
Protein name: Transcriptional repressor CTCF

Targets:
CTCF increases the expression of APP by transcriptional regulation (indirect). PMID 11706010
CTCF increases the expression of MGAT5B by transcriptional regulation (indirect). PMID 21771782
CTCF increases the expression of RARRES1 by transcriptional regulation (indirect). PMID 22615834
CTCF represses the expression of BCL6 by transcriptional regulation (indirect). PMID 20733034
CTCF represses the expression of MYC by transcriptional regulation (indirect). PMID 12032779
CTCF represses the expression of TERT by transcriptional regulation. PMID 16326864